Tlr8 (MGI:MGI:2176887)
GO-CAM causal activity model. Organism: Mus musculus.

Annotated activities:
- Tlr8 acts causally upstream of or within regulation of protein phosphorylation [genetic interaction: PMID 24740015]